Automatic matches of the figure's words to Homo sapiens gene names (unchecked): CP, FRS2, CRK, GRB2, DOCK1, GAB1, MTOR, APP

Caption: The FGF/FGFR signaling pathway. FGF/FGFR exhibits its physiological functions by regulating the main downstream signaling pathway, such as RAS/MAPK and PI3K/AKT/mTOR, FGF/FGFR signaling pathway could be blocked by the chemical inhibitors of FGF/FGFR, antibodies and natural agents. Therefore, targeting FGF/FGFR pathway could be an effective approach for the treatment of female reproductive system cancer patients.
Paper: Fibroblast growth factor receptor signaling as therapeutic targets in female reproductive system cancers. Dong-Li Zhu, et al. J Cancer. 2020;11(24):7264-7275. PMC7646179, Figure 1
Pathway figure: FGF/FGFR signaling pathway
